RHEA:68608: isatin + NADPH + H(+) = 3-hydroxyindolin-2-one + NADP(+)

Participants:
- isatin: CHEBI:27539; formula C8H5NO2, charge 0; SMILES O=C1Nc2ccccc2C1=O
- NADPH [NADPH(4−)]: CHEBI:57783; formula C21H26N7O17P3, charge -4; SMILES NC(=O)C1=CN([C@@H]2O[C@H](COP(=O)([O-])OP(=O)([O-])OC[C@H]3O[C@@H](n4cnc5c(N)ncnc54)[C@H](OP(=O)([O-])[O-])[C@@H]3O)[C@@H](O)[C@H]2O)C=CC1
- H(+) [hydron]: CHEBI:15378; formula H, charge 1; SMILES [H+]
- 3-hydroxyindolin-2-one: CHEBI:28536; formula C8H7NO2, charge 0; SMILES O=C1Nc2ccccc2C1O
- NADP(+) [NADP(3−)]: CHEBI:58349; formula C21H25N7O17P3, charge -3; SMILES NC(=O)c1ccc[n+]([C@@H]2O[C@H](COP(=O)([O-])OP(=O)([O-])OC[C@H]3O[C@@H](n4cnc5c(N)ncnc54)[C@H](OP(=O)([O-])[O-])[C@@H]3O)[C@@H](O)[C@H]2O)c1
Reaction SMILES (left to right): O=C1NC2=C(C=CC=C2)C1=O.NC(=O)C1=CN([C@@H]2O[C@H](COP(=O)([O-])OP(=O)([O-])OC[C@H]3O[C@@H](N4C=NC5=C4N=CN=C5N)[C@H](OP(=O)([O-])[O-])[C@@H]3O)[C@@H](O)[C@H]2O)C=CC1.[H+]>>O=C1NC2=C\C=C/C=C\2C1O.NC(=O)C1=CC=C[N+]([C@@H]2O[C@H](COP(=O)([O-])OP(=O)([O-])OC[C@H]3O[C@@H](N4C=NC5=C4N=CN=C5N)[C@H](OP(=O)([O-])[O-])[C@@H]3O)[C@@H](O)[C@H]2O)=C1
Status: preliminary, chemically balanced.
Comment: The exact nature of the product of the reduction is not known, but the most likely candidate is 3-hydroxyindoli-2-one (CHEBI:28536).

Enzymes curated in Swiss-Prot (11 proteins, 8 organisms):
- Homo sapiens (Human): DHRS1, Dehydrogenase/reductase SDR family member 1 (Q96LJ7; physiological direction left-to-right; experimental; PMID:30031147); DHRS4, Dehydrogenase/reductase SDR family member 4 (Q9BTZ2; physiological direction left-to-right; experimental; PMID:23128527, PMID:19056333)
- Bos taurus (Bovine): DHRS4, Dehydrogenase/reductase SDR family member 4 (Q8SPU8; physiological direction left-to-right; by similarity)
- Lodderomyces parapsilosis (Yeast) (Candida parapsilosis): cpr-c2, NADPH-dependent conjugated polyketone reductase C2 (Q76L36; curator inference; PMID:11826979, PMID:2644973); cpr-c1, NADPH-dependent conjugated polyketone reductase C1 (Q76L37; curator inference; PMID:11826979)
- Mus musculus (Mouse): Dhrs1, Dehydrogenase/reductase SDR family member 1 (Q99L04; physiological direction left-to-right; by similarity); Dhrs4, Dehydrogenase/reductase SDR family member 4 (Q99LB2; physiological direction left-to-right; by similarity)
- Oryctolagus cuniculus (Rabbit): DHRS4, Dehydrogenase/reductase SDR family member 4 (Q9GKX2; physiological direction left-to-right; curator inference; PMID:12604222)
- Pongo abelii (Sumatran orangutan) (Pongo pygmaeus abelii): DHRS4, Dehydrogenase/reductase SDR family member 4 (Q5RCF8; physiological direction left-to-right; by similarity)
- Rattus norvegicus (Rat): Dhrs4, Dehydrogenase/reductase SDR family member 4 (Q8VID1; physiological direction left-to-right; by similarity)
- Sus scrofa (Pig): DHRS4, Dehydrogenase/reductase SDR family member 4 (Q8WNV7; physiological direction left-to-right; curator inference; PMID:12604222)

Literature: PMID:30031147
